Relations of Homo sapiens ZNF141 in Comparative Toxicogenomics Database, through Pathway Commons
This database curates links between chemicals and genes. Its gene-to-gene pairs are inferred by rule, often only because both genes are linked to the same chemical, so the cited papers may not show a direct effect.

ZNF141 has its expression controlled by NOG [PMID 27188386].
ZNF141 is affected by N(alpha)-methyl-L-tryptophan [PMID 31054353]; Vitamin E [PMID 19244175]; Zinc deficiency [PMID 18356318]; aflatoxin B1 [PMID 30157460]; benzo[a]pyrene [PMID 27901495]; benzo[e]pyrene [PMID 30157460]; bisphenol A [PMID 31715268]; clorgyline [PMID 19691856]; clothianidin [PMID 31626844]; dorsomorphin [PMID 27188386]; doxorubicin [PMID 29803840]; hydroquinone O-beta-D-glucopyranoside [PMID 17103032]; methapyrilene [PMID 30157460]; methylmercury chloride [PMID 28001369]; nickel sulfate [PMID 22714537]; perfluorooctane-1-sulfonic acid [PMID 27153767]; phenylmercury acetate [PMID 26272509, 27188386]; silicon dioxide [PMID 25351596]; sunitinib [PMID 31533062]; valproic acid [PMID 23179753, 24383497, 27188386, 28001369]; vorinostat [PMID 27188386].